Organism: Haemophilus ducreyi (strain 35000HP / ATCC 700724)

Member: Phosphatidylglycerol--prolipoprotein diacylglyceryl transferase, gene lgt (HD_0174), UniProt Q7VPB5, EC 2.5.1.145
  L-cysteinyl-[prolipoprotein] + a 1,2-diacyl-sn-glycero-3-phospho-(1'-sn-glycerol) = an S-1,2-diacyl-sn-glyceryl-L-cysteinyl-[prolipoprotein] + sn-glycerol 1-phosphate + H(+) [RHEA:56712]
  Location: Cell inner membrane; Multi-pass membrane protein
  Function: Catalyzes the transfer of the diacylglyceryl group from phosphatidylglycerol to the sulfhydryl group of the N-terminal cysteine of a prolipoprotein, the first step in the formation of mature lipoproteins.
  Evidence for the pathway: by sequence model

Pathway: lipoprotein biosynthesis (diacylglyceryl transfer) (protein modification) in Haemophilus ducreyi (strain 35000HP / ATCC 700724).
